Formaldehyde assimilation via RuMP pathway in Staphylococcus aureus (strain Mu50 / ATCC 700699)

Class: One-carbon metabolism

Sub-pathway: D-fructose 6-phosphate from D-ribulose 5-phosphate and formaldehyde
Step 1 of 2: 3-hexulose-6-phosphate synthase, gene SAV0570, UniProt Q99W39, EC 4.1.2.43
  D-ribulose 5-phosphate + formaldehyde = D-arabino-hex-3-ulose 6-phosphate [RHEA:25201]
  Function: Catalyzes the condensation of ribulose 5-phosphate with formaldehyde to form 3-hexulose 6-phosphate.
